Curated chemical-gene interactions, Comparative Toxicogenomics Database
Organism: organism not stated

Interactions in context:
- the compound inhibits the reaction [[HIF1A protein binds to ARNT protein] binds to [EP300 protein binds to CREBBP protein]] (PMID 22032632)
- the compound inhibits the reaction [Oxygen deficiency results in increased expression of VEGFA mRNA] (PMID 22032632)

Compound: 3,4-dimethoxy-N-((2,2-dimethyl-2H-chromen-6-yl)methyl)-N-phenylbenzenesulfonamide (MeSH C575894)
